Pathway figure: Hypomodified tRNA in evolutionarily distant yeasts can trigger rapid tRNA decay to activate the general amino acid control response, but with different consequences
Paper: Hypomodified tRNA in evolutionarily distant yeasts can trigger rapid tRNA decay to activate the general amino acid control response, but with different consequences. Thareendra De Zoysa, et al. PLoS Genet. 2020 Aug;16(8):e1008893. PMC7473580, F7

Caption: Left: S. pombe trm8Δ mutants (red) trigger RTD of tY(GUA), leading to GAAC induction and further loss of tY(GUA) and tP(AGG). The further reduced levels of tRNA resulting from GAAC induction is in part due to transcription upregulation of Fil1 target genes (solid lines), and may also be due in part to the global reduction in translation (dotted lines). Right: S. cerevisiae trm8Δ trm4Δ mutants (green) trigger RTD of tV(AAC), leading to GAAC induction. This results in inhibition of further loss of tV(AAC), which is due in part to the the transcription upregulation of Gcn4 target genes (solid lines), and may also be due to global reduction in translation (dotted lines).
